MNXR204691: reaction in the MetaNetX namespace

Reaction: D-glucuronate (MNXM1105765) + 17beta-estradiol (MNXM733896) = 17beta-estradiol 3-O-(beta-D-glucuronate) (MNXM1363992) + H2O (WATER)
Mass and charge balanced.
Compounds:
- D-glucuronate (MNXM1105765; chebi:58720), C6H9O7, charge -1, SMILES O=C([O-])[C@H]1OC(O)[C@H](O)[C@@H](O)[C@@H]1O
- 17beta-estradiol (MNXM733896; chebi:16469), C18H24O2, charge 0, SMILES C[C@]12CC[C@@H]3C4=CC=C(O)C=C4CC[C@H]3[C@@H]1CC[C@@H]2O
- 17beta-estradiol 3-O-(beta-D-glucuronate) (MNXM1363992; chebi:136641), C24H31O8, charge -1, SMILES C[C@]12CC[C@@H]3C4=C(C=C(O[C@@H]5O[C@H](C(=O)[O-])[C@@H](O)[C@H](O)[C@H]5O)C=C4)CC[C@H]3[C@@H]1CC[C@@H]2O
- H2O (WATER; mnx:WATER), H2O, charge 0, SMILES [H]O[H]

The same reaction in each source database:
- VMH ESTRADIOLGLC_GLCAASE: Water + 17beta-estradiol 3-glucosiduronic acid => h + D-glucuronate + estradiol
- VMH ESTRADIOLGLC_GLCAASEe: Water + 17beta-estradiol 3-glucosiduronic acid => D-glucuronate + h + estradiol
- VMH ESTRADIOLGLC_GLCAASEepp: Water + 17beta-estradiol 3-glucosiduronic acid => D-glucuronate + h + estradiol
